GAS2L1 (growth arrest-specific 2 like 1)
Signalling relations curated in SPIKE. Organism: Homo sapiens.

- Upstream: CREB1 activates (+) GAS2L1 by transcription regulation. CREB1 TF target genes [Sherman 2010, PMID 20864035]